8-amino-7-oxononanoate biosynthesis I

15 reactions in ModelSEED biochemistry, ordered through shared intermediates.

1. S-adenosyl-L-methionine:malonyl-CoA O-methyltransferase (rxn16385): S-Adenosyl-L-methionine + Malonyl-CoA <=> S-Adenosyl-homocysteine + Malonyl-CoA methyl ester. EC 2.1.1.197
2. 3-oxo-glutaryl-[acp] methyl ester synthase (rxn21856): Malonyl-acyl-carrierprotein- + Malonyl-CoA methyl ester <=> CoA + CO2 + 3-Ketoglutaryl-ACP-methyl-ester. EC 2.3.1.180
3. 3-oxo-glutaryl-[acp] methyl ester reductase (rxn21857): NADPH + H+ + 3-Ketoglutaryl-ACP-methyl-ester <=> NADP + 3-Hydroxyglutaryl-ACP-methyl-ester. EC 1.1.1.100
4. RXN-11477.c (rxn21858): 3-Hydroxyglutaryl-ACP-methyl-ester <=> H2O + Enoylglutaryl-ACP-methyl-esters. EC 4.2.1.59
5. RXN-11478.c (rxn21859): NADPH + H+ + Enoylglutaryl-ACP-methyl-esters <=> NADP + Glutaryl-ACP-methyl-esters. EC 1.3.1.10
6. RXN-11479.c (rxn21860): Malonyl-acyl-carrierprotein- + Glutaryl-ACP-methyl-esters <=> CO2 + ACP + 3-Ketopimeloyl-ACP-methyl-esters. EC 2.3.1.41
7. 3-oxo-pimeloyl-[acp] methyl ester reductase (rxn21861): NADPH + H+ + 3-Ketopimeloyl-ACP-methyl-esters <=> NADP + 3-hydroxypimeloyl-ACP-methyl-esters. EC 1.1.1.100
8. RXN-11481.c (rxn21862): 3-hydroxypimeloyl-ACP-methyl-esters <=> H2O + Enoylpimeloyl-ACP-methyl-esters. EC 4.2.1.59
9. RXN-11482.c (rxn21863): NADPH + H+ + Enoylpimeloyl-ACP-methyl-esters <=> NADP + Pimelyl-[acyl-carrier protein] methyl ester. EC 1.3.1.10
10. pimelyl-[acyl-carrier protein] methyl ester hydrolase (rxn16573): H2O + Pimelyl-[acyl-carrier protein] methyl ester <=> Methanol + Pimelyl-[acyl-carrier protein]. EC 3.1.1.85
11. RXN-11484.c (rxn21864): L-Alanine + H+ + Pimelyl-[acyl-carrier protein] <=> CO2 + 8-Amino-7-oxononanoate + ACP. EC 2.3.1.47
12. unnamed reaction (rxn41452): S-Adenosyl-L-methionine + Malonyl-acyl-carrierprotein- <=> S-Adenosyl-homocysteine + Malonyl-acp-methyl-ester. EC 2.1.1.197
13. 3-oxo-glutaryl-[acp] methyl ester synthase (rxn47768): Malonyl-acyl-carrierprotein- + Malonyl-acp-methyl-ester <=> CO2 + ACP + 3-Ketoglutaryl-ACP-methyl-ester
14. unnamed reaction (rxn45550): NAD + Pimelyl-[acyl-carrier protein] methyl ester <=> NADH + H+ + Enoylpimeloyl-ACP-methyl-esters
15. unnamed reaction (rxn46124): NAD + Glutaryl-ACP-methyl-esters <=> NADH + H+ + Enoylglutaryl-ACP-methyl-esters

Classes: 8-Amino-7-oxononanoate Biosynthesis; Biotin Biosynthesis; Vitamin Biosynthesis; Cofactor, Prosthetic Group, Electron Carrier, and Vitamin Biosynthesis

Contained in: biotin biosynthesis I